Kinase: Grk6 (G protein-coupled receptor kinase 6)
Species: Mus musculus
Database: PhosphoSitePlus kinase-substrate dataset
Notation: residue and position, then seven residues on each side, with modifiable residues in lower case

Substrates (2):
- Oprk1 (opioid receptor, kappa 1): S369 NtVQDPAsMRDVGGM (in vivo); T357 MRMERQstNRVRNtV (in vivo); S356 KMRMERQstNRVRNt (in vivo); T363 stNRVRNtVQDPAsM (in vivo)
- Adrb2 (adrenergic receptor, beta 2): S355 KTYGNGYssNSNGRT (in vivo, human kinase); S356 TYGNGYssNSNGRTD (in vivo, human kinase)
